# Pyrimidine metabolism - Homo sapiens (human)
KEGG pathway hsa00240
Organism: Homo sapiens (human) (Eukaryotes > Animals > Mammals > Primates)
Class: Metabolism > Nucleotide metabolism

## Pyrimidine degradation, uracil => beta-alanine, thymine => 3-aminoisobutanoate (module M00046, complete in this genome)
(1) Uracil <=> 5,6-Dihydrouracil. 5,6-Dihydrouracil + NADP+ <=> Uracil + NADPH + H+ (R00978, EC 1.3.1.2). Catalysed by dihydropyrimidine dehydrogenase (NADP+): DPYD (1806).
(2) 5,6-Dihydrouracil <=> 3-Ureidopropionate. 5,6-Dihydrouracil + H2O <=> 3-Ureidopropionate (R02269, EC 3.5.2.2). Catalysed by dihydropyrimidinase: DPYS (1807).
(3) 3-Ureidopropionate => beta-Alanine. 3-Ureidopropionate + H2O <=> beta-Alanine + CO2 + Ammonia (R00905, EC 3.5.1.6). Catalysed by beta-ureidopropionase: UPB1 (51733).
(4) New starting compound: Thymine <=> (R)-5,6-Dihydrothymine. (R)-5,6-Dihydrothymine + NADP+ <=> Thymine + NADPH + H+ (R01415, EC 1.3.1.2). Catalysed by dihydropyrimidine dehydrogenase (NADP+): DPYD.
(5) (R)-5,6-Dihydrothymine <=> (R)-3-Ureidoisobutyrate. (R)-5,6-Dihydrothymine + H2O <=> (R)-3-Ureidoisobutyrate (R03055, EC 3.5.2.2). Catalysed by dihydropyrimidinase: DPYS.
(6) (R)-3-Ureidoisobutyrate => (R)-3-Amino-2-methylpropanoate. (R)-3-Ureidoisobutyrate + H2O <=> (R)-3-Amino-2-methylpropanoate + CO2 + Ammonia (R04666, EC 3.5.1.6). Catalysed by beta-ureidopropionase: UPB1.

## Pyrimidine deoxyribonucleotide biosynthesis, UDP => dTTP (module M00938, complete in this genome)
(1) UDP => dUDP. dUDP + Thioredoxin disulfide + H2O <=> Thioredoxin + UDP (R02018, EC 1.17.4.1). Catalysed by ribonucleoside-diphosphate reductase subunit M1: RRM1 (6240); ribonucleoside-diphosphate reductase subunit M2: RRM2B (50484), RRM2 (6241).
(2) dUDP <=> dUTP. ATP + dUDP <=> ADP + dUTP (R02331, EC 2.7.4.6). Catalysed by nucleoside-diphosphate kinase: NME6 (10201), NME7 (29922), NME1 (4830), NME2 (4831), NME3 (4832), NME4 (4833), NME1-NME2 (654364); adenylate/nucleoside-diphosphate kinase: AK9 (221264).
(3) dUTP => dUMP. dUTP + H2O <=> dUMP + Diphosphate (R02100, EC 3.6.1.23). Catalysed by dUTP diphosphatase: DUT (1854).
(4) dUMP => dTMP. dUMP + 5,10-Methylenetetrahydrofolate <=> Dihydrofolate + dTMP (R02101, EC 2.1.1.45). Catalysed by thymidylate synthase: TYMS (7298).
(5) dTMP => dTDP. ATP + dTMP <=> ADP + dTDP (R02094, EC 2.7.4.9). Catalysed by dTMP kinase: DTYMK (1841).
(6) dTDP <=> dTTP. ATP + dTDP <=> ADP + dTTP (R02093, EC 2.7.4.6). Catalysed by nucleoside-diphosphate kinase: NME6, NME7, NME1, NME2, NME3, NME4, NME1-NME2; adenylate/nucleoside-diphosphate kinase: AK9.

## Pyrimidine ribonucleotide biosynthesis, UMP => UDP/UTP,CDP/CTP (module M00052, complete in this genome)
(1) UMP <=> UDP. ATP + UMP <=> ADP + UDP (R00158, EC 2.7.4.14). Catalysed by UMP-CMP kinase: CMPK1 (51727); UMP-CMP kinase 2, mitochondrial: CMPK2 (129607).
(2) UDP <=> UTP. ATP + UDP <=> ADP + UTP (R00156, EC 2.7.4.6). Catalysed by nucleoside-diphosphate kinase: NME6, NME7, NME1, NME2, NME3, NME4, NME1-NME2; adenylate/nucleoside-diphosphate kinase: AK9.
(3) UTP => CTP. ATP + UTP + Ammonia <=> ADP + Orthophosphate + CTP (R00571, EC 6.3.4.2). Catalysed by CTP synthase: CTPS1 (1503), CTPS2 (56474). Alternatively: ATP + UTP + L-Glutamine + H2O <=> ADP + Orthophosphate + CTP + L-Glutamate (R00573, EC 6.3.4.2). Catalysed by CTP synthase: CTPS1, CTPS2.
(4) CTP <=> CDP. ATP + CDP <=> ADP + CTP (R00570, EC 2.7.4.6). Catalysed by nucleoside-diphosphate kinase: NME6, NME7, NME1, NME2, NME3, NME4, NME1-NME2; adenylate/nucleoside-diphosphate kinase: AK9.

## Deoxyribonucleotide biosynthesis, ADP/GDP/CDP/UDP => dATP/dGTP/dCTP/dUTP (module M00053, complete in this genome)
(1) ADP => dADP. dADP + Thioredoxin disulfide + H2O <=> Thioredoxin + ADP (R02017, EC 1.17.4.1). Catalysed by ribonucleoside-diphosphate reductase subunit M1: RRM1; ribonucleoside-diphosphate reductase subunit M2: RRM2B, RRM2.
(2) dADP => dATP. ATP + dADP <=> ADP + dATP (R01137, EC 2.7.4.6). Catalysed by nucleoside-diphosphate kinase: NME6, NME7, NME1, NME2, NME3, NME4, NME1-NME2; adenylate/nucleoside-diphosphate kinase: AK9.
(3) New starting compound: GDP => dGDP. dGDP + Thioredoxin disulfide + H2O <=> GDP + Thioredoxin (R02019, EC 1.17.4.1). Catalysed by ribonucleoside-diphosphate reductase subunit M1: RRM1; ribonucleoside-diphosphate reductase subunit M2: RRM2B, RRM2.
(4) dGDP => dGTP. ATP + dGDP <=> ADP + dGTP (R01857, EC 2.7.4.6). Catalysed by nucleoside-diphosphate kinase: NME6, NME7, NME1, NME2, NME3, NME4, NME1-NME2; adenylate/nucleoside-diphosphate kinase: AK9.
(5) New starting compound: CDP => dCDP. dCDP + Thioredoxin disulfide + H2O <=> Thioredoxin + CDP (R02024, EC 1.17.4.1). Catalysed by ribonucleoside-diphosphate reductase subunit M1: RRM1; ribonucleoside-diphosphate reductase subunit M2: RRM2B, RRM2.
(6) dCDP <=> dCTP. ATP + dCDP <=> ADP + dCTP (R02326, EC 2.7.4.6). Catalysed by nucleoside-diphosphate kinase: NME6, NME7, NME1, NME2, NME3, NME4, NME1-NME2; adenylate/nucleoside-diphosphate kinase: AK9.
(7) New starting compound: UDP => dUDP. Reaction R02018 (RRM1, RRM2B, RRM2), as in step 1 of module M00938.
(8) dUDP <=> dUTP. Reaction R02331 (NME6, NME7, NME1, NME2, NME3, NME4, NME1-NME2, AK9), as in step 2 of module M00938.

## De novo pyrimidine biosynthesis, glutamine (+ PRPP) => UMP (module M00051, partly present)
(1) L-Glutamine => Carbamoyl phosphate. 2 ATP + L-Glutamine + HCO3- + H2O <=> 2 ADP + Orthophosphate + L-Glutamate + Carbamoyl phosphate (R00575, EC 6.3.5.5). Catalysed by carbamoyl-phosphate synthase / aspartate carbamoyltransferase / dihydroorotase: CAD (790).
(2) Carbamoyl phosphate => N-Carbamoyl-L-aspartate. Carbamoyl phosphate + L-Aspartate <=> Orthophosphate + N-Carbamoyl-L-aspartate (R01397, EC 2.1.3.2). Catalysed by carbamoyl-phosphate synthase / aspartate carbamoyltransferase / dihydroorotase: CAD.
(3) N-Carbamoyl-L-aspartate <=> (S)-Dihydroorotate. (S)-Dihydroorotate + H2O <=> N-Carbamoyl-L-aspartate (R01993, EC 3.5.2.3). Catalysed by carbamoyl-phosphate synthase / aspartate carbamoyltransferase / dihydroorotase: CAD.
(4) (S)-Dihydroorotate <=> Orotate. (S)-Dihydroorotate + Quinone <=> Orotate + Hydroquinone (R01868, EC 1.3.5.2). Catalysed by dihydroorotate dehydrogenase: DHODH (1723).
(5) Orotate + 5-Phospho-alpha-D-ribose 1-diphosphate <=> Orotidine 5'-phosphate. Orotidine 5'-phosphate + Diphosphate <=> Orotate + 5-Phospho-alpha-D-ribose 1-diphosphate (R01870, EC 2.4.2.10). Catalysed by uridine monophosphate synthetase: UMPS (7372).
(6) Orotidine 5'-phosphate => UMP. Orotidine 5'-phosphate <=> UMP + CO2 (R00965, EC 4.1.1.23). Catalysed by uridine monophosphate synthetase: UMPS.

## Further reactions
  UMP => Uridine. UMP + H2O <=> Uridine + Orthophosphate (R00963, EC 3.1.3.5). Catalysed by 5'-nucleotidase: NT5C1B-RDH14 (100526794), NT5C3B (115024), NT5C2 (22978), NT5DC4 (284958), NT5C (30833), NT5E (4907), NT5C3A (51251), NT5M (56953), NT5C1A (84618), NT5C1B (93034).
  Uridine => UMP. ATP + Uridine <=> ADP + UMP (R00964, EC 2.7.1.48). Catalysed by uridine kinase: UCKL1 (54963), UCK2 (7371), UCK1 (83549).
  Uridine => UMP. UTP + Uridine <=> UDP + UMP (R00967). Catalysed by uridine kinase: UCKL1, UCK2, UCK1.
  Uridine => UMP. GTP + Uridine <=> GDP + UMP (R00968, EC 2.7.1.48). Catalysed by uridine kinase: UCKL1, UCK2, UCK1.
  Uridine => UMP. ITP + Uridine <=> IDP + UMP (R00970). Catalysed by uridine kinase: UCKL1, UCK2, UCK1.
  Uridine <=> Uracil. Uridine + Orthophosphate <=> Uracil + alpha-D-Ribose 1-phosphate (R01876, EC 2.4.2.3). Catalysed by uridine phosphorylase: UPP2 (151531), UPP1 (7378).
  Uridine => UMP. dGTP + Uridine <=> dGDP + UMP (R01880). Catalysed by uridine kinase: UCKL1, UCK2, UCK1.
  Uridine => UMP. dTTP + Uridine <=> dTDP + UMP (R02097). Catalysed by uridine kinase: UCKL1, UCK2, UCK1.
  Uridine => UMP. dCTP + Uridine <=> dCDP + UMP (R02327). Catalysed by uridine kinase: UCKL1, UCK2, UCK1.
  Uridine => UMP. dUTP + Uridine <=> dUDP + UMP (R02332). Catalysed by uridine kinase: UCKL1, UCK2, UCK1.
  UDP => UMP. UDP + H2O <=> UMP + Orthophosphate (R00155, EC 3.6.1.5, 3.6.1.6). Catalysed by apyrase: ENTPD8 (377841), ENTPD1 (953), ENTPD3 (956); ectonucleoside triphosphate diphosphohydrolase 5/6: ENTPD6 (955), ENTPD5 (957); soluble calcium-activated nucleotidase 1: CANT1 (124583); ectonucleoside triphosphate diphosphohydrolase 4: ENTPD4 (9583).
  dUMP => dUDP. ATP + dUMP <=> ADP + dUDP (R02098, EC 2.7.4.9). Catalysed by dTMP kinase: DTYMK.
  dUMP => Deoxyuridine. dUMP + H2O <=> Deoxyuridine + Orthophosphate (R02102, EC 3.1.3.5, 3.1.3.89). Catalysed by 5'-nucleotidase: NT5C1B-RDH14, NT5C3B, NT5C2, NT5DC4, NT5C, NT5E, NT5C3A, NT5M, NT5C1A, NT5C1B; 5'-deoxynucleotidase: HDDC2 (51020).
  Deoxyuridine => dUMP. ATP + Deoxyuridine <=> ADP + dUMP (R02099, EC 2.7.1.21). Catalysed by thymidine kinase: TK1 (7083), TK2 (7084).
  Deoxyuridine <=> Uracil. Deoxyuridine + Orthophosphate <=> Uracil + 2-Deoxy-D-ribose 1-phosphate (R02484, EC 2.4.2.3, 2.4.2.4). Catalysed by uridine phosphorylase: UPP2, UPP1; thymidine phosphorylase: TYMP (1890).
  dTMP => Thymidine. dTMP + H2O <=> Thymidine + Orthophosphate (R01569, EC 3.1.3.5, 3.1.3.89). Catalysed by 5'-nucleotidase: NT5C1B-RDH14, NT5C3B, NT5C2, NT5DC4, NT5C, NT5E, NT5C3A, NT5M, NT5C1A, NT5C1B; 5'-deoxynucleotidase: HDDC2.
  Thymidine => dTMP. ATP + Thymidine <=> ADP + dTMP (R01567, EC 2.7.1.21). Catalysed by thymidine kinase: TK1, TK2.
  Thymidine <=> Thymine + 2-Deoxy-D-ribose 1-phosphate. Thymidine + Orthophosphate <=> Thymine + 2-Deoxy-D-ribose 1-phosphate (R01570, EC 2.4.2.4). Catalysed by thymidine phosphorylase: TYMP.
  dTDP => dTMP. dTDP + H2O <=> dTMP + Orthophosphate (R02092, EC 3.6.1.5). Catalysed by apyrase: ENTPD8, ENTPD1, ENTPD3.
  dTTP => dTDP. dTTP + H2O <=> dTDP + Orthophosphate (R02095, EC 3.6.1.5). Catalysed by apyrase: ENTPD8, ENTPD1, ENTPD3.
  dTTP => dTMP. dTTP + H2O <=> dTMP + Diphosphate (R11323, EC 3.6.1.9, 3.6.1.-). Catalysed by ectonucleotide pyrophosphatase/phosphodiesterase family member 1/3: ENPP1 (5167), ENPP3 (5169); putative bifunctional nucleoside triphosphate pyrophosphatase / methyltransferase: ASMTL (8623).
  UTP => UDP. UTP + H2O <=> UDP + Orthophosphate (R00159, EC 3.6.1.5). Catalysed by apyrase: ENTPD8, ENTPD1, ENTPD3.
  UTP => UMP. UTP + H2O <=> UMP + Diphosphate (R00662, EC 3.6.1.9, 3.6.1.-). Catalysed by ectonucleotide pyrophosphatase/phosphodiesterase family member 1/3: ENPP1, ENPP3; putative bifunctional nucleoside triphosphate pyrophosphatase / methyltransferase: ASMTL.
  CTP => CMP. CTP + H2O <=> CMP + Diphosphate (R00515, EC 3.6.1.9, 3.6.1.-). Catalysed by ectonucleotide pyrophosphatase/phosphodiesterase family member 1/3: ENPP1, ENPP3; putative bifunctional nucleoside triphosphate pyrophosphatase / methyltransferase: ASMTL.
  Cytidine => CMP. ATP + Cytidine <=> ADP + CMP (R00513, EC 2.7.1.48). Catalysed by uridine kinase: UCKL1, UCK2, UCK1.
  CMP => Cytidine. CMP + H2O <=> Cytidine + Orthophosphate (R00511, EC 3.1.3.5, 3.1.3.91). Catalysed by 5'-nucleotidase: NT5C1B-RDH14, NT5C3B, NT5C2, NT5DC4, NT5C, NT5E, NT5C3A, NT5M, NT5C1A, NT5C1B.
  Cytidine => CMP. UTP + Cytidine <=> UDP + CMP (R00516). Catalysed by uridine kinase: UCKL1, UCK2, UCK1.
  CMP <=> CDP. ATP + CMP <=> ADP + CDP (R00512, EC 2.7.4.14). Catalysed by UMP-CMP kinase: CMPK1; UMP-CMP kinase 2, mitochondrial: CMPK2.
  CDP => CMP. CDP + H2O <=> CMP + Orthophosphate (R00514, EC 3.6.1.5). Catalysed by apyrase: ENTPD8, ENTPD1, ENTPD3.
  dCTP => dCMP. dCTP + H2O <=> dCMP + Diphosphate (R01668, EC 3.6.1.12). Catalysed by dCTP diphosphatase: DCTPP1 (79077).
  dCMP => dUMP. dCMP + H2O <=> dUMP + Ammonia (R01663, EC 3.5.4.12). Catalysed by dCMP deaminase: DCTD (1635).
  dCMP => Deoxycytidine. dCMP + H2O <=> Deoxycytidine + Orthophosphate (R01664, EC 3.1.3.5, 3.1.3.89). Catalysed by 5'-nucleotidase: NT5C1B-RDH14, NT5C3B, NT5C2, NT5DC4, NT5C, NT5E, NT5C3A, NT5M, NT5C1A, NT5C1B; 5'-deoxynucleotidase: HDDC2.
  Deoxycytidine => dCMP. ATP + Deoxycytidine <=> ADP + dCMP (R01666, EC 2.7.1.74). Catalysed by deoxycitidine/deoxyadenosine/deoxyguanosine kinase: DCK (1633).
  dCMP <=> dCDP. ATP + dCMP <=> ADP + dCDP (R01665, EC 2.7.4.14). Catalysed by UMP-CMP kinase: CMPK1; UMP-CMP kinase 2, mitochondrial: CMPK2.
  2'-Deoxy-5-hydroxymethylcytidine-5'-diphosphate => 2'-Deoxy-5-hydroxymethylcytidine-5'-triphosphate. 2'-Deoxy-5-hydroxymethylcytidine-5'-diphosphate + ATP <=> 2'-Deoxy-5-hydroxymethylcytidine-5'-triphosphate + ADP (R00139, EC 2.7.4.6). Catalysed by nucleoside-diphosphate kinase: NME6, NME7, NME1, NME2, NME3, NME4, NME1-NME2.
  Deoxycytidine => Deoxyuridine. Deoxycytidine + H2O <=> Deoxyuridine + Ammonia (R02485, EC 3.5.4.5). Catalysed by cytidine deaminase: CDA (978); cytidine deaminase: CDADC1 (81602).
  Cytidine => CMP. GTP + Cytidine <=> GDP + CMP (R00517, EC 2.7.1.48). Catalysed by uridine kinase: UCKL1, UCK2, UCK1.
  Cytidine => CMP. dATP + Cytidine <=> dADP + CMP (R01548). Catalysed by uridine kinase: UCKL1, UCK2, UCK1.
  Cytidine => Uridine. Cytidine + H2O <=> Uridine + Ammonia (R01878, EC 3.5.4.5). Catalysed by cytidine deaminase: CDA; cytidine deaminase: CDADC1.
  Cytidine => CMP. dGTP + Cytidine <=> dGDP + CMP (R02091). Catalysed by uridine kinase: UCKL1, UCK2, UCK1.
  Cytidine => CMP. dCTP + Cytidine <=> dCDP + CMP (R02371). Catalysed by uridine kinase: UCKL1, UCK2, UCK1.
  Cytidine => CMP. dUTP + Cytidine <=> dUDP + CMP (R02372). Catalysed by uridine kinase: UCKL1, UCK2, UCK1.
  CTP => CDP. CTP + H2O <=> CDP + Orthophosphate (R00569, EC 3.6.1.5). Catalysed by apyrase: ENTPD8, ENTPD1, ENTPD3.
  P1,P4-Bis(5'-uridyl) tetraphosphate => UTP. P1,P4-Bis(5'-uridyl) tetraphosphate + H2O <=> UTP + UMP (R00969, EC 3.6.1.17). Catalysed by bis(5'-nucleosidyl)-tetraphosphatase: NUDT2 (318).

## Compounds on the reference map, across all species
UDP; DNA; RNA; CMP; CTP; L-Glutamine; UTP; Urea; beta-Alanine; UMP; Uracil; CDP; 5-Phospho-alpha-D-ribose 1-diphosphate; Carbamoyl phosphate; Thymine; Thymidine; 3-Oxopropanoate; dCMP; Orotate; Uridine; (S)-Dihydroorotate; dTDP; dTMP; dUMP; Cytosine; Malonate; 5,6-Dihydrouracil; N-Carbamoyl-L-aspartate; dCTP; dTTP; dUTP; Cytidine; Deoxyuridine; 2-Deoxy-D-ribose 1-phosphate; dCDP; Barbiturate; Deoxycytidine; 3',5'-Cyclic CMP; 3-Hydroxypropanoate; Orotidine 5'-phosphate; Pseudouridine 5'-phosphate; (R)-3-Amino-2-methylpropanoate; dUDP; 3'-UMP; Carbamate; Pseudouridine; Methylmalonate; 2',3'-Cyclic CMP; 2',3'-Cyclic UMP; 5-Methylcytosine; 3-Ureidopropionate; 5-Hydroxymethyldeoxycytidylate; 5-Methylbarbiturate; 3'-CMP; P1,P4-Bis(5'-uridyl) tetraphosphate; 2'-Deoxy-5-hydroxymethylcytidine-5'-diphosphate; 2'-Deoxy-5-hydroxymethylcytidine-5'-triphosphate; 3-Oxo-3-ureidopropanoate; (Z)-3-Ureidoacrylate peracid; (Z)-3-Peroxyaminoacrylate; Aminoacrylate; Ureidoacrylate; 3-Oxo-3-ureidoisobutyrate; (R)-5,6-Dihydrothymine; (R)-3-Ureidoisobutyrate; 3',5'-Cyclic UMP

## Modules complete in this genome
  Pyrimidine degradation, uracil => beta-alanine, thymine => 3-aminoisobutanoate (M00046)
  Pyrimidine ribonucleotide biosynthesis, UMP => UDP/UTP,CDP/CTP (M00052)
  Deoxyribonucleotide biosynthesis, ADP/GDP/CDP/UDP => dATP/dGTP/dCTP/dUTP (M00053)
  Pyrimidine deoxyribonucleotide biosynthesis, UDP => dTTP (M00938)

## Drugs
  Hydroxyurea (USP); Fluorouracil (JP19/USP/INN); Leflunomide (JAN/USP/INN); Raltitrexed (JAN/USAN/INN); Gemcitabine hydrochloride (JAN/USP); Capecitabine (JAN/USP/INN); Tegafur (JP19/USAN/INN); Doxifluridine (JP19/INN); Cladribine (JAN/USP/INN); Carmofur (JP19/INN); Gimeracil (JAN/INN); Fludarabine phosphate (JAN/USP); Gemcitabine (USAN/INN); Brequinar sodium (USAN); Caracemide (USAN); Clofarabine (JAN/USAN/INN); Floxuridine (USP/INN); Forodesine hydrochloride (JAN/USAN); Metesind glucuronate (USAN); Peldesine (USAN); Tezacitabine (USAN); Forodesine (USAN/INN); Fludarabine (INN); Fluorouracil sodium salt; Teriflunomide (USAN); Gemcitabine elaidate (USAN/INN); Ulodesine (USAN/INN); Ulodesine succinate (USAN); Plevitrexed (INN); Oleclumab (USAN/INN); Arfolitixorin (USAN/INN); Emvododstat (USAN); Quemliclustat (USAN/INN); Fosgemcitabine palabenamide (USAN/INN); Fosifloxuridine nafalbenamide; Uliledlimab (USAN/INN); Doxecitine (USAN/INN); Doxribtimine (USAN/INN); Arfolitixorin sulfate (JAN); Vidofludimus (USAN/INN); Vidofludimus calcium (USAN); Mavrostobart (USAN/INN); Pemetrexed dipotassium heptahydrate

## Related pathways
  Pentose phosphate pathway; Arginine biosynthesis; Alanine, aspartate and glutamate metabolism; Valine, leucine and isoleucine degradation; beta-Alanine metabolism
